DNA topoisomerase 2-alpha (TOP2A, UniProt P11388)

Organism: Homo sapiens
Cofactors: 4 Magnesium
EC: 5.99.1.3
Copies in the complex: 2

Function
Control of topological states of DNA by transient breakage and subsequent rejoining of DNA strands. Topoisomerase II makes double-strand breaks. Essential during mitosis and meiosis for proper segregation of daughter chromosomes. May play a role in regulating the period length of ARNTL/BMAL1 transcriptional oscillation (By similarity).